Curated chemical-gene interactions, Comparative Toxicogenomics Database
Organism: Bos taurus

The compound results in decreased expression of mRNA:
- ADCY5, ARSI, ATP2B4, BMP7, CARD10, CHMP4B, CXCL2, DDR1, DKK3, EPAS1, EPHA2, EPHB4, FASLG, HK3, HSPG2, IL2RA, ITPR1, LRP6, LTBR, MECP2, MTMR11, NOTCH1, NR5A2, NSG1, NUDT7, PDE1C, PDE4B, PTPRC, SCO1, SLC6A6, SNRK, TCF15, TMED7, TWIST2, ZFP36 (PMID 34762985)

The compound results in decreased methylation of intron:
- ACACA, ATP1A1, COL4A2, DLC1, FASLG, GOSR2, GPI, HK3, HSPG2, MYO1C, NAP1L4, NOTCH1, NR5A2, NSG1, NUDT7, PC, PDE1C, PDE4B, PMM1, PPP1R13B, PRKAB1, PSAP, PTPRC, RASSF5, SAMD4A, SNRK, TMED7 (PMID 34762985)

The compound results in increased expression of mRNA:
- ACACA, ARPC1B, ATP1A1, COL4A2, DLC1, ERBB3, GOSR2, GPI, IGF1R, MYO1C, NAP1L4, NGFR, PC, PDK2, PMM1, PPP1R13B, PRKAB1, PSAP, RASSF5, SAMD4A, SEC23B, ST3GAL5, TBC1D8, THY1, UBD, ZAP70 (PMID 34762985)

The compound results in increased methylation of intron:
- ADCY5, ARSI, ATP2B4, EPAS1, EPHA2, ERBB3, IGF1R, IL2RA, ITPR1, MECP2, SCO1, SLC6A6, ST3GAL5, TBC1D8, ZAP70 (PMID 34762985)

The compound results in decreased methylation of promoter:
- ARPC1B, BMP7, CXCL2, DDR1, DKK3, LRP6, LTBR, MTMR11, NGFR, THY1, TWIST2 (PMID 34762985)

The compound results in increased methylation of promoter:
- CARD10, EPHB4, PDK2, SEC23B (PMID 34762985)

The compound affects the expression of mRNA:
- NRXN2, UMODL1, ZNF532 (PMID 34762985)

The compound affects the methylation of gene:
- NRXN2, UMODL1, ZNF532 (PMID 34762985)

The compound results in decreased methylation of gene:
- FASLG, ZFP36 (PMID 34762985)

The compound binds to protein:
- ALB (PMID 34450368)

Effects on cell and tissue processes:
- [the compound affects embryo development] which affects blastocyst development, in Oocytes (PMID 34762985)
- the compound affects embryo development, in Oocytes (PMID 34762985)
- the compound affects lipid metabolic process, in Blastomeres (PMID 34762985)
- [the compound affects lipid metabolic process] which results in increased abundance of Lipids, in Blastomeres (PMID 34762985)

Compound: perfluorooctane sulfonic acid (MeSH C076994)
